Automatic matches of the figure's words to Homo sapiens gene names (unchecked): PRKDC, MAPK7, TRG, ATM, TRA, TP53, TRD, TRB

Caption: A schematic model depicting the hypothetical role of ERK5 (red bars) in the cellular response to unrepaired DNA damage in VDJ recombination in thymocytes. NHEJ, non-homologous end-joining pathway of DSB repair. HR, homologous recombination. gH2AX, phosphorylated H2AX. ATM-RAG, indicates the cooperation between both proteins to stabilize the DSB. The bars indicate inhibitory function.
Paper: ATM meets ERK5. Maria Angulo-Ibáñez, et al. Aging (Albany NY). 2017 Feb;9(2):299-300. PMC5361663, F1
Pathway figure: A schematic model depicting the hypothetical role of ERK5 (red bars) in the cellular response to unrepaired DNA damage in VDJ recombination in thymocytes
